PRR15 (Homo sapiens): relations recorded in Comparative Toxicogenomics Database
This database curates links between chemicals and genes. Its gene-to-gene pairs are inferred by rule, often only because both genes are linked to the same chemical, so the cited papers may not show a direct effect.

PRR15 has its expression controlled by NOG [PMID 27188386]; TGFB1 [PMID 30165855].
PRR15 is affected by 17beta-estradiol [PMID 30165855, 31614463]; 2,3,7,8-tetrachlorodibenzodioxine [PMID 19770486, 20106945, 21632981, 26290441, 32109520]; N(alpha)-methyl-L-tryptophan [PMID 31054353]; belinostat [PMID 27188386]; benzo[a]pyrene [PMID 27901495]; benzo[a]pyrene diol epoxide I [PMID 19150397]; bisphenol A [PMID 27685785]; cisplatin [PMID 27392435]; coumestrol [PMID 19167446]; cyclosporin A [PMID 19770486, 25562108]; dorsomorphin [PMID 27188386]; entinostat [PMID 26272509, 27188386]; panobinostat [PMID 26272509, 27188386]; progesterone [PMID 20864642, 23012394, 23018184]; quercetin [PMID 21632981]; silicon dioxide [PMID 23806026, 25895662]; sodium arsenite [PMID 28595984, 34032870]; sodium dodecyl sulfate [PMID 31734321]; urethane [PMID 28818685]; valproic acid [PMID 23179753, 24383497, 26272509, 27188386, 28001369, 29154799].